# 3-octaprenyl-4-hydroxybenzoate carboxy-lyase (ubiX, b2311, UniProt P0AG03); also called Polyprenyl p-hydroxybenzoate decarboxylase

Organism: Escherichia coli K-12 MG1655
EC: 2.5.1.129
General function: Coenzyme transport and metabolism
Specific function: Specific function unknown

## Reactions
2-Polyprenylphenol + Carbon dioxide + 4-Hydroxy-3-polyprenylbenzoate <=> 4-Hydroxy-3-polyprenylbenzoate + 2-Polyprenylphenol

## Pathways
Metabolic pathways (eco01100); Ubiquinone and other terpenoid-quinone biosynthesis (ec00130)

## Metabolites
2-Octaprenylphenol; 2-Polyprenylphenol; 3-Octaprenyl-4-hydroxybenzoate; 4-Hydroxy-3-polyprenylbenzoate; Carbon dioxide; Hydrogen ion

## Gene Ontology
Function: carbon-carbon lyase activity; carboxy-lyase activity; catalytic activity; lyase activity

## References
PMID 9278503, PMID 16738553, PMID 3040734, PMID 9205837